Organism: Homo sapiens

Receptors in cell-cell communication lists:
TGFBR3 (Transforming growth factor beta receptor type 3): listed by Baccin 2019 (via LIANA), CellPhoneDB (via LIANA), CellPhoneDB v5, CellTalkDB, Cellinker (via LIANA), ConnectomeDB2025, EMBRACE (via LIANA), Guide to Pharmacology (via LIANA), HPMR (via LIANA), LIANA consensus, LRdb, NicheNet v1, NicheNet v2, OmniPath ligrecextra, Pavlicev 2017, Qiao 2014, Ramilowski 2015, Raredon 2019, connectomeDB2020, iTALK; Signaling by Transforming growth factor; ligand-receptor; secreted ligand; literature supported; stimulation; growth factor; TGFB; PMID 12809600, 11157754, 19842711, 11278442, 10746731, 8041735, 10519421, 9312157
TGFBR1 (TGF-beta receptor type-1): listed by Baccin 2019 (via LIANA), CellCall (via LIANA), CellTalkDB, EMBRACE (via LIANA), Guide to Pharmacology (via LIANA), HPMR (via LIANA), Kirouac 2010 (via LIANA), LRdb, NicheNet v1, NicheNet v2, OmniPath ligrecextra, Pavlicev 2017, Qiao 2014, Ramilowski 2015, Raredon 2019, connectomeDB2020, iTALK; secreted ligand; literature supported; stimulation; growth factor; TGFB; PMID 12809600, 11157754, 10187774, 22326956, 7608141, 11157750
TGFBR2 (TGF-beta receptor type-2): listed by Baccin 2019 (via LIANA), CellCall (via LIANA), CellTalkDB, ConnectomeDB2025, EMBRACE (via LIANA), Guide to Pharmacology (via LIANA), HPMR (via LIANA), LRdb, NicheNet v1, NicheNet v2, OmniPath ligrecextra, Pavlicev 2017, Qiao 2014, Ramilowski 2015, Raredon 2019, connectomeDB2020, iTALK; secreted ligand; literature supported; stimulation; growth factor; TGFB; PMID 11157754, 12809600, 8106553, 21071413, 28192420, 12729750, 28228478, 16446785, 1310899, 23331499
ENG (Endoglin): listed by Baccin 2019 (via LIANA), CellTalkDB, Cellinker (via LIANA), EMBRACE (via LIANA), LIANA consensus, LRdb, NicheNet v1, NicheNet v2, OmniPath ligrecextra, Ramilowski 2015, connectomeDB2020, iTALK; secreted ligand; literature supported; predicted; growth factor; PMID 12015308
ACVR1 (Activin receptor type-1): listed by Baccin 2019 (via LIANA), CellTalkDB, ConnectomeDB2025, EMBRACE (via LIANA), LRdb, NicheNet v2, OmniPath ligrecextra, Ramilowski 2015, connectomeDB2020, iTALK; secreted ligand; putative; growth factor; PMID 32196115, 21102460
TGFBR1+TGFBR2: listed by CellCall (via LIANA), CellChatDB (via LIANA), CellChatDB v2, CellPhoneDB (via LIANA), CellPhoneDB v5, ICELLNET (via LIANA), ICELLNET v2, LIANA consensus, OmniPath ligrecextra; TGFb signalling; secreted signaling; KEGG: hsa04350; Signaling by Transforming growth factor; ligand-receptor; Cytokine: TGF; stimulation; PMID 7693660
ACVR1B+TGFBR2: listed by CellChatDB (via LIANA), CellChatDB v2, Cellinker (via LIANA), LIANA consensus; TGFb signalling; secreted signaling; PMID 27449815
ACVR1C+TGFBR2: listed by CellChatDB (via LIANA), CellChatDB v2, Cellinker (via LIANA), LIANA consensus; TGFb signalling; secreted signaling; PMID 27449815
ACVR1+TGFBR1+TGFBR2: listed by CellChatDB (via LIANA), CellChatDB v2, LIANA consensus; TGFb signalling; secreted signaling; PMID 29376829
ACVR1+TGFBR2: listed by CellPhoneDB (via LIANA), LIANA consensus, OmniPath ligrecextra
VTN (Vitronectin): listed by NicheNet v1, Qiao 2014; predicted
ACVR1+TGFBR1: listed by Cellinker (via LIANA)
ACVR1B (Activin receptor type-1B): listed by NicheNet v2
ACVR1C (Activin receptor type-1C): listed by NicheNet v2
TGFBR1+ACVR1: listed by ICELLNET v2; Cytokine: TGF; PMID 29376829
TGFBR2+ACVR1: listed by CellPhoneDB v5; Signaling by Transforming growth factor; ligand-receptor

Ligand: TGFB2
Protein name: Transforming growth factor beta-2 proprotein